# ATAD2
Organism: Homo sapiens

Complexes listed under this subunit:
1. ATAD2 x2 [PDB; PDB:8juy, PDB:8juz, PDB:8h3h, PDB:8juw, PDB:4tt4, PDB:4tu6]